Relations of Homo sapiens HMGN1 in Comparative Toxicogenomics Database, through Pathway Commons
Pathway Commons computed the links between genes from records about chemicals. Many just mean that two genes share a chemical or a treatment in the cited papers.

HMGN1 has its expression controlled by ESR1 [PMID 20884965].
HMGN1 is affected by Bisphenol B [PMID 34186270]; FR900359 [PMID 37730182]; Lactic Acid [PMID 30851411]; Resveratrol [PMID 23557933]; acrolein [PMID 32699268, 32845096]; alpha-pinene [PMID 32699268]; aristolochic acid A [PMID 33212167]; benzo[a]pyrene [PMID 27901495]; bisphenol A [PMID 33376534, 34186270]; caffeine [PMID 35688186]; chloropicrin [PMID 26352163]; copper(II) sulfate [PMID 19549813]; coumarin [PMID 35688186]; dicrotophos [PMID 28302478]; doxorubicin [PMID 29803840]; fulvestrant [PMID 31601247]; genistein [PMID 20884965]; ozone [PMID 32699268, 32845096]; sunitinib [PMID 31533062]; volatile organic compound [PMID 32699268].